Model Status (CellML model, repository ModelEngineering/ExplorerSB)

Publication: PMID 18983865

Made in COR. Model runs in OpenCell to recreate results from figure 3a in published paper. This is the control version of the experiment.
ABSTRACT: Drug biotransformation is one of the most important parameters of preclinical screening tests for the registration of new drug candidates. Conventional existing tests rely on nonhuman models which deliver an incomplete metabolic profile of drugs due to the lack of proper CYP450 expression as seen in human liver in vivo. In order to overcome this limitation, we used an organotypical model of human primary hepatocytes for the biotransformation of the drug diazepam with special reference to metabolites in both the cell matrix phase and supernatant and its interaction of three inducers (phenobarbital, dexamethasone, aroclor 1254) in different time responses (1, 2, 4, 8, 24 h). Phenobarbital showed the strongest inducing effect in generating desmethyldiazepam and induced up to a 150 fold increase in oxazepam-content which correlates with the increased availability of the precursor metabolites (temazepam and desmethyldiazepam). Aroclor 1254 and dexamethasone had the strongest inducing effect on temazepam and the second strongest on oxazepam. The strong and overlapping inductive role of phenobarbital strengthens the participation of CYP2B6 and CYP3A in diazepam N-demethylation and CYP3A in temazepam formation. Aroclor 1254 preferentially generated temazepam due to the interaction with CYP3A and potentially CYP2C19. In parallel we represented these data in the form of a mathematical model with two compartments explaining the dynamics of diazepam metabolism with the effect of these other inducers in human primary hepatocytes. The model consists of ten differential equations, with one for each concentration c(i,j) (i=diazepam, temazepam, desmethyldiazepam, oxazepam, other metabolites) and one for each compartment (j= cell matrix phase, supernatant), respectively. The parameters p(k) (k=1, 2, 3, 4, 13) are rate constants describing the biotransformation of diazepam and its metabolites and the other parameters (k=5, 6, 7, 8, 9, 10, 11, 12, 14, 15) explain the concentration changes in the two compartments.
The complete original paper reference is cited below:
Two compartment model of diazepam biotransformation in an organotypical culture of primary human hepatocytes, Ali Acikgoz et al, 2009, Toxicology and applied pharmacology, 234, 179-191. PubMed ID: 18983865

Component c11
  values: c11 = 9000 per millilitre
  d(c11)/dtime = (-p1) * c11 - p2 * c11 - p5 * c11 + p6 * c12
Component c21
  values: c21 = 0 per millilitre
  d(c21)/dtime = p1 * c11 - p4 * c21 - p11 * c21 + p12 * c22
Component c31
  values: c31 = 0 per millilitre
  d(c31)/dtime = p2 * c11 - p3 * c31 - p7 * c31 + p8 * c32
Component c41
  values: c41 = 0 per millilitre
  d(c41)/dtime = p3 * c31 + p4 * c21 - p9 * c41 + p10 * c42
Component c51
  values: c51 = 0 per millilitre
  d(c51)/dtime = p13 * c11 - p14 * c51 + p15 * c52
Component c12
  values: c12 = 12000 per millilitre
  d(c12)/dtime = p5 * c11 - p6 * c12
Component c22
  values: c22 = 0 per millilitre
  d(c22)/dtime = p11 * c21 - p12 * c22
Component c32
  values: c32 = 0 per millilitre
  d(c32)/dtime = p7 * c31 - p8 * c32
Component c42
  values: c42 = 0 per millilitre
  d(c42)/dtime = p9 * c41 - p10 * c42
Component c52
  values: c52 = 0 per millilitre
  d(c52)/dtime = p14 * c51 - p15 * c52
Component model_parameters
  values: p1 = 0.007073 per hour, p2 = 0.012852 per hour, p3 = 0.003697 per hour, p4 = 0.009732 per hour, p5 = 7.16508 per hour, p6 = 9.20152 per hour, p7 = 2.27721 per hour, p8 = 2.99077 per hour, p9 = 11.2312 per hour, p10 = 5.36066 per hour, p11 = 6.78546 per hour, p12 = 4.5559 per hour, p13 = 0.004539 per hour, p14 = 0.374317 per hour, p15 = 0.050303 per hour